# APJ signalling
Organism: Homo sapiens
Source: CellChatDB v2

Ligand -> receptor pairs (+ joins subunits):
- APELA -> APLNR (secreted signaling; PMID 25995451)

Ligand-side genes: APELA (Apelin receptor early endogenous ligand)
Receptor genes: APLNR (Apelin receptor)